Relations of Homo sapiens alpha-L-Fuc-(1->2)-beta-D-Gal-(1->4)-beta-D-GlcNAc-(1->3)-[alpha-L-Fuc-(1->2)-beta-D-Gal-(1->4)-beta-D-GlcNAc-(1->6)]-beta-D-Gal-(1->4)-beta-D-GlcNAc-(1->3)-beta-D-Gal-(1->4)-beta-D-Glc-(1<->1')-Cer in Recon X, through Pathway Commons
The pairs below are inferred automatically from reactions and complexes. Any citations are for those, not for the pair itself.

alpha-L-Fuc-(1->2)-beta-D-Gal-(1->4)-beta-D-GlcNAc-(1->3)-[alpha-L-Fuc-(1->2)-beta-D-Gal-(1->4)-beta-D-GlcNAc-(1->6)]-beta-D-Gal-(1->4)-beta-D-GlcNAc-(1->3)-beta-D-Gal-(1->4)-beta-D-Glc-(1<->1')-Cer is produced from GDP-L-fucose(2-) [PMID 2118655, 10386598]; beta-D-Gal-(1->4)-beta-D-GlcNAc-(1->3)-[alpha-L-Fuc-(1->2)-beta-D-Gal-(1->4)-beta-D-GlcNAc-(1->6)]-beta-D-Gal-(1->4)-beta-D-GlcNAc-(1->3)-beta-D-Gal-(1->4)-beta-D-Glc-(1<->1')-Cer [PMID 10386598]; poly(N-acetyllactosamine) [PMID 2118655].
alpha-L-Fuc-(1->2)-beta-D-Gal-(1->4)-beta-D-GlcNAc-(1->3)-[alpha-L-Fuc-(1->2)-beta-D-Gal-(1->4)-beta-D-GlcNAc-(1->6)]-beta-D-Gal-(1->4)-beta-D-GlcNAc-(1->3)-beta-D-Gal-(1->4)-beta-D-Glc-(1<->1')-Cer is used to produce UDP(3-) [PMID 2121736, 11421346, 12198488].
alpha-L-Fuc-(1->2)-beta-D-Gal-(1->4)-beta-D-GlcNAc-(1->3)-[alpha-L-Fuc-(1->2)-beta-D-Gal-(1->4)-beta-D-GlcNAc-(1->6)]-beta-D-Gal-(1->4)-beta-D-GlcNAc-(1->3)-beta-D-Gal-(1->4)-beta-D-Glc-(1<->1')-Cer reacts with GDP-L-fucose(2-) [PMID 10386598]; UDP-D-galactose(2-) [PMID 2121736, 11421346, 12198488].